Cytochrome P450 61 (ERG5, YMR015C, UniProt P54781); also called C-22 sterol desaturase

Organism: Saccharomyces cerevisiae S288C
EC: 1.14.19.41
General function: Secondary metabolites biosynthesis, transport and catabolism
Specific function: Required to form the C-22(23) double bond in the sterol side chain

Reactions
5,7,24(28)-Ergostatrienol + hydron + NADPH + oxygen => ergosta-5,7,22,24(28)-tetraen-3beta-ol + NADP + water

Pathways
Cholesterol biosynthesis and metabolism CE(10:0) (PW002545); Cholesterol biosynthesis and metabolism CE(14:0) (PW002544); Cholesterol biosynthesis and metabolism CE(18:0) (PW002551); Steroid biosynthesis (PW002482); Steroid biosynthesis (ec00100)

Metabolites
NADPH; NADP; ergosta-5,7,22,24(28)-tetraen-3beta-ol; hydron; water; oxygen; 5,7,24(28)-Ergostatrienol

Gene Ontology
Function: binding; ion binding; cation binding; metal ion binding; transition metal ion binding; catalytic activity; oxidoreductase activity; heme binding; electron carrier activity; iron ion binding; monooxygenase activity

References
PMID 8635732, PMID 9169872, PMID 8543054, PMID 14562106, PMID 12872131, PMID 15995173